Reaction: (2R,3S)-tartrate + NAD(+) = NADH + Oxaloglycolate + H(+)
Mass and charge balanced.
Compounds:
- (2R,3S)-tartrate (MNXM1031; chebi:30928), C4H4O6, charge -2, SMILES O=C([O-])[C@@H](O)[C@@H](O)C(=O)[O-]
- NAD(+) (MNXM8; chebi:57540), C21H26N7O14P2, charge -1, SMILES NC(=O)C1=CC=C[N+]([C@@H]2O[C@H](COP(=O)([O-])OP(=O)([O-])OC[C@H]3O[C@@H](N4C=NC5=C4N=CN=C5N)[C@H](O)[C@@H]3O)[C@@H](O)[C@H]2O)=C1
- NADH (MNXM10; chebi:57945), C21H27N7O14P2, charge -2, SMILES NC(=O)C1=CN([C@@H]2O[C@H](COP(=O)([O-])OP(=O)([O-])OC[C@H]3O[C@@H](N4C=NC5=C4N=CN=C5N)[C@H](O)[C@@H]3O)[C@@H](O)[C@H]2O)C=CC1
- Oxaloglycolate (MNXM1369025; seedM:cpd02186), C4H2O6, charge -2, SMILES O=C([O-])C(=O)C(O)C(=O)[O-]
- H(+) (MNXM1; mnx:PROTON), H, charge 1, SMILES [H+]

The same reaction in each source database:
- ModelSEED: NAD + meso-Tartrate = NADH + H+ + Oxaloglycolate

Names: meso-tartaric acid:NAD+ oxidoreductase; R02545; meso-Tartaric acid:NAD+ oxidoreductase; tartrate dehydrogenase
EC numbers: 1.1.1.93 (tartrate dehydrogenase)
Source identifiers: ModelSEED rxn01847
MetaNetX MNXR195588
